gmhB
Escherichia coli K-12 MG1655, RegulonDB 14.5

Location: 222833-223408, forward strand
Promoter sequences: the transcription start is the capital letter

Genes in order:
1. gmhB (b0200): D-glycero-β-D-manno-heptose-1,7-bisphosphate 7-phosphatase

Transcription units:
- gmhB, from promoter gmhBp, start -27 from gmhB, sequence atcaatcaggtttatgcgaagagcactttcttgcaggtcgaaacatgcgatactagcgtcAcatgccttattaaggagcta. Weak evidence.
